Ortholog: ATP-binding cassette, subfamily B (MDR/TAP), member 1
KEGG ortholog K05658
Symbol: ABCB1, CD243
EC: 7.6.2.2

Pathways
  ABC transporters (map02010)
  Bile secretion (map04976)
  MicroRNAs in cancer (map05206)
  Gastric cancer (map05226)

Diseases
  Inflammatory bowel disease (IBD) (H01227)
  Avascular necrosis of femoral head (H01529)
  Acute transient encephalopathy (H02831)

Functional classification
  KEGG Orthology (KO) > Brite Hierarchies > Protein families: signaling and cellular processes > Transporters
  KEGG Orthology (KO) > Brite Hierarchies > Protein families: signaling and cellular processes > Exosome
  KEGG Orthology (KO) > Brite Hierarchies > Protein families: signaling and cellular processes > CD molecules
  Enzymes > 7. Translocases > 7.6  Catalysing the translocation of other compounds > 7.6.2  Linked to the hydrolysis of a nucleoside triphosphate > 7.6.2.2  ABC-type xenobiotic transporter
  Transporters > ABC transporters, eukaryotic type > ABCB (MDR/TAP) subfamily > ABCB1, 4, 5 subgroups
  Exosome > Exosomal proteins > Exosomal proteins of other body fluids (saliva and urine)
  CD molecules > Proteins

Genes in model organisms
  Homo sapiens (human): ABCB1
  Mus musculus (house mouse): Abcb1b, Abcb1a
  Drosophila melanogaster (fruit fly): Mdr65, CG10226, Mdr49, Mdr50
  Caenorhabditis elegans (nematode): pgp-5, pgp-2, pgp-9, pgp-11, pgp-12, pgp-13, pgp-14, pgp-4, pgp-1, pgp-6, pgp-3
  Saccharomyces cerevisiae (budding yeast): STE6
  Arabidopsis thaliana (thale cress): ABCB11, ABCB12, PGP10, ABCB13, ABCB14, ABCB1, ABCB6, ABCB4, ABCB15, ABCB16, ABCB17, ABCB18, ABCB22, ABCB19, ABCB20, ABCB21, ABCB3, ABCB5, ABCB9, ABCB2, ABCB7
  Rattus norvegicus (rat): Abcb1a, Abcb1b
  Danio rerio (zebrafish): abcb4
  Schizosaccharomyces pombe (fission yeast): pmd1, mam1
  Oryza sativa japonica (Japanese rice): 4328566, 4328570, 9269254

Cross-references
  COG: COG1132
  GO: 0008559
  TC: 3.A.1.201

References
  Chen CJ et al. Internal duplication and homology with bacterial transport proteins in the mdr1 (P-glycoprotein) gene from multidrug-resistant human cells. Cell 47:381-9 (1986) PMID:2876781
  Klaassen CD and Aleksunes LM. Xenobiotic, bile acid, and cholesterol transporters: function and regulation. Pharmacol Rev 62:1-96 (2010) doi:10.1124/pr.109.002014
